Target: HIPK4
Organism: Homo sapiens
Identifier: Q8NE63
Protein name: Homeodomain-interacting protein kinase 4

Regulation collected from pathway and interaction resources:
- Small molecules without a cited paper, each acts on HIPK4: 123631, 176870, 216239 [CancerDrugsDB]

Intercellular roles and location: intracellular, receptor